1,6,6-Trimethyl-2,7-dioxabicyclo[3.2.2]nonan-3-one <=> 4,5-Dihydro-5,5-dimethyl-4-(3-oxobutyl)furan-2(3H)-one
KEGG reaction R04578

Equation:
1,6,6-Trimethyl-2,7-dioxabicyclo[3.2.2]nonan-3-one <=> 4,5-Dihydro-5,5-dimethyl-4-(3-oxobutyl)furan-2(3H)-one

Compounds:
  1,6,6-Trimethyl-2,7-dioxabicyclo[3.2.2]nonan-3-one (C04718, C10H16O3)
  4,5-Dihydro-5,5-dimethyl-4-(3-oxobutyl)furan-2(3H)-one (C06066, C10H16O3)

Substrate-product pairs:
  1,6,6-Trimethyl-2,7-dioxabicyclo[3.2.2]nonan-3-one / 4,5-Dihydro-5,5-dimethyl-4-(3-oxobutyl)furan-2(3H)-one (RC02121)

Pathways:
  Monoterpenoid biosynthesis (map00902)
  Biosynthesis of secondary metabolites (map01110)

Comment:
  spontaneous (following R02995)
